Organism: Staphylococcus aureus (strain bovine RF122 / ET3-1)

Member: S-adenosylmethionine:tRNA ribosyltransferase-isomerase, gene queA (SAB1509c), UniProt Q2YT90, EC 2.4.99.17
  7-aminomethyl-7-carbaguanosine(34) in tRNA + S-adenosyl-L-methionine = epoxyqueuosine(34) in tRNA + adenine + L-methionine + 2 H(+) [RHEA:32155]
  Location: Cytoplasm
  Evidence for the pathway: by sequence model
Member: NADPH-dependent 7-cyano-7-deazaguanine reductase, gene queF (SAB0678c), UniProt Q2YSK2, EC 1.7.1.13
  7-aminomethyl-7-carbaguanine + 2 NADP(+) = 7-cyano-7-carbaguanine + 2 NADPH + 3 H(+) [RHEA:13409]
  Location: Cytoplasm
  Evidence for the pathway: by sequence model
Member: Queuine tRNA-ribosyltransferase, gene tgt (SAB1508c), UniProt Q2YT91, EC 2.4.2.29
  7-aminomethyl-7-carbaguanine + guanosine(34) in tRNA = 7-aminomethyl-7-carbaguanosine(34) in tRNA + guanine [RHEA:24104]
  Cofactors: Zn(2+)
  Evidence for the pathway: by sequence model

Pathway: tRNA-queuosine biosynthesis (trna modification) in Staphylococcus aureus (strain bovine RF122 / ET3-1).
